MNXR164317: salicylate--[aryl-carrier protein] ligase

Reaction: a [PmsE non-ribosomal peptide synthase] + H(+) + ATP + salicylate = diphosphate + O-(S-2-hydroxybenzoylpantetheine-4'-phosphoryl)-L-serine residue + AMP
Mass and charge balanced.
Compounds:
- a [PmsE non-ribosomal peptide synthase] (MNXM1089807; metacycM:PmsE), C14H25N3O8PS*2, charge -1, SMILES [*]N[C@@H](COP(=O)([O-])OCC(C)(C)[C@@H](O)C(=O)NCCC(=O)NCCS)C([*])=O
- H(+) (MNXM1; mnx:PROTON), H, charge 1, SMILES [H+]
- ATP (MNXM3; chebi:30616), C10H12N5O13P3, charge -4, SMILES NC1=NC=NC2=C1N=CN2[C@@H]1O[C@H](COP(=O)([O-])OP(=O)([O-])OP(=O)([O-])[O-])[C@@H](O)[C@H]1O
- salicylate (MNXM730078; chebi:30762), C7H5O3, charge -1, SMILES O=C([O-])C1=C(O)C=CC=C1
- diphosphate (MNXM11; chebi:33019), HO7P2, charge -3, SMILES [H]OP(=O)([O-])OP(=O)([O-])[O-]
- O-(S-2-hydroxybenzoylpantetheine-4'-phosphoryl)-L-serine residue (MNXM158841; chebi:86462), C21H30N3O10PS*2, charge 0, SMILES [*]N[C@@H](COP(=O)(O)OCC(C)(C)[C@@H](O)C(=O)NCCC(=O)NCCSC(=O)C1=C(O)C=CC=C1)C([*])=O
- AMP (MNXM728294; chebi:456215), C10H12N5O7P, charge -2, SMILES NC1=NC=NC2=C1N=CN2[C@@H]1O[C@H](COP(=O)([O-])[O-])[C@@H](O)[C@H]1O
EC numbers: 6.2.1.61 (salicylate--[aryl-carrier protein] ligase)

The same reaction in each source database:
- MetaCyc RXN-19440: salicylate + a [PmsE non-ribosomal peptide synthase] + ATP => a salicyl-[PmsE non-ribosomal peptide synthase] + AMP + diphosphate
